Candidate Homo sapiens genes, from OCR of the figure and alias matching: C3, MASP1, MASP2, C2, C4A, CR2, CR1, C5, C6, C7, C9, CD59

Caption: The complement activation pathways and their regulators. The Complement System: The classical pathway is initiated by immune complexes that activate C1. Activated C1 then recruits C4 and C2 to form a C3-convertase (C4b2a) that fragments C3 into C3a, an anaphylatoxin, and C3b, a molecule at the core of the complement system that binds covalently to hydroxyl groups on carbohydrates or proteins in bacterial surfaces and/or cell membranes. C3b tags invading microorganisms for opsonization and also amplifies the activation cascade acting as a focal site for further complement activation. The phylogenetically older alternative pathway is activated by low-grade cleavage of C3 in plasma; the resulting C3b binds factor B, a protein homologous to C2, to form the C3bB complex. Bound to C3b, factor B is cleaved by the activator factor D, which circulates in an active form as a serine esterase to form C3bBb, the C3-convertase of the alternative pathway. Because basal “tick over” deposition of C3b occurs in all cells exposed to complement, C3b is always available to prime the alternative pathway. However, continued activation and amplification are normally restricted because cell membranes do not bind factor B efficiently, and the inhibitory factor H prevents the association of factor B with C3b. Amplification of the alternative pathway occurs when factor H binds to foreign carbohydrates leaving factor B free to complex with C3b. Specificity for activation of the alternative pathway resides in the ability of factor H to discriminate between “self” and foreign carbohydrate determinants (, , ). The MBL pathway is initiated when the plasma MBL protein, structurally similar to C1q (), in a complex with the MASP1 and MASP2 binds to an array of mannose groups on the surface of microorganisms. This binding activates MASPs, which then cleave C2 and C4 leading to the formation of the C3-convertase C4b2a in a manner comparable to activated C1 (). Terminal complement pathway: The three complement activation pathways eventually converge at the level of C3 with formation of C3b and a C5 convertase that cleaves C5 into C5a, an anaphylatoxin, and C5b. This is the last enzymatic step of the activation cascades; thereafter, the complement pathways share a common sequence through the terminal components C6, C7, C8, and C9, leading to the generation of the MAC, the main effector of complement-mediated tissue damage. The terminal complement components—C6 through C9—necessary to form the MAC are constitutively present in plasma. Formation of the MAC is initiated by C5b, followed by the sequential association of C6 into C5b6, and then C7, C8, and C9. C5b6 is a stable protein that binds to C7 to form the C5b-7 complex that inserts into the lipid bilayer of the plasma membrane. Membrane-bound C5b67 exposes a binding site for C8 leading to formation of the C5b-8 complex, which functions as a docking site for C9. A single C9 first binds to C8 in the C5b-8 complex; then C9 polymerizes, forming the C5b-9 complex known as the MAC. The MAC is a circular polymer of a variable number of C9 monomers () with the capacity to insert into cell membranes () and form a transmembrane pore with hydrophobic domains on the outside and hydrophilic domains in the inside and an effective internal radius of 5–7 nm (). Restriction of complement activity by complement regulators: In the fluid phase, the C1 inhibitor regulates the classical pathway by targeting C1, factors H and I regulate the alternative pathway, and S-protein, clusterin, and serum lipids compete with membrane lipids for reacting with nascent C5b67 (). In addition to these fluid phase inhibitors, several membrane proteins, DAF (), membrane cofactor (MCP) (, ), and complement receptors 1 and 2 (CR1, CR2) regulate the C3-convertases (), a major amplification step in the early complement activation cascade, whereas clusterin (), S-protein (), and CD59 inhibit formation of the MAC (, , ). Massive or unrestricted activation of complement and MAC formation leads to cell lysis. In the context of reduced restriction, just basal (tick over) complement activity is sufficient to form transient MAC pores in nucleated cells leading to influx and efflux of ions and macromolecules, and activation of cellular pathways that contribute to proliferation, inflammation and thrombosis.
Paper: Role of Complement and Complement Regulatory Proteins in the Complications of Diabetes. Pamela Ghosh, et al. Endocr Rev. 2015 Jun;36(3):272-288. PMC4446516, Figure 1
Pathway figure: Complement activation pathways and their regulators
